Reaction: 3alpha,12alpha-dihydroxy-7-oxo-5beta-cholanate (MNXM1092863) + NADH (MNXM10) + H(+) (MNXM1) = cholate (MNXM1371683) + NAD(+) (MNXM8)
Mass and charge balanced.
Compounds:
- 3alpha,12alpha-dihydroxy-7-oxo-5beta-cholanate (MNXM1092863; chebi:11893), C24H37O5, charge -1, SMILES C[C@H](CCC(=O)[O-])[C@H]1CC[C@H]2[C@@H]3C(=O)C[C@@H]4C[C@H](O)CC[C@]4(C)[C@H]3C[C@H](O)[C@]12C
- NADH (MNXM10; chebi:57945), C21H27N7O14P2, charge -2, SMILES NC(=O)C1=CN([C@@H]2O[C@H](COP(=O)([O-])OP(=O)([O-])OC[C@H]3O[C@@H](N4C=NC5=C4N=CN=C5N)[C@H](O)[C@@H]3O)[C@@H](O)[C@H]2O)C=CC1
- H(+) (MNXM1; mnx:PROTON), H, charge 1, SMILES [H+]
- cholate (MNXM1371683; chebi:29747), C24H39O5, charge -1, SMILES C[C@H](CCC(=O)[O-])[C@H]1CC[C@H]2[C@@H]3[C@H](O)C[C@@H]4C[C@H](O)CC[C@]4(C)[C@H]3C[C@H](O)[C@]12C
- NAD(+) (MNXM8; chebi:57540), C21H26N7O14P2, charge -1, SMILES NC(=O)C1=CC=C[N+]([C@@H]2O[C@H](COP(=O)([O-])OP(=O)([O-])OC[C@H]3O[C@@H](N4C=NC5=C4N=CN=C5N)[C@H](O)[C@@H]3O)[C@@H](O)[C@H]2O)=C1

The same reaction in each source database:
- BiGG: H+ + Nicotinamide adenine dinucleotide - reduced + 3?,12?-dihydroxy-7-oxo-5?-cholan-24-oate = Nicotinamide adenine dinucleotide + Cholate c
- KEGG: Cholic acid + NAD+ <=> 7-Oxodeoxycholate + NADH + H+
- MetaCyc: cholate + NAD+ => H+ + NADH + 3alpha,12alpha-dihydroxy-7-oxo-5beta-cholan-24-oate
- Rhea: cholate + NAD(+) = 3alpha,12alpha-dihydroxy-7-oxo-5beta-cholanate + NADH + H(+)
- SABIO-RK: NAD+ + 3alpha,7alpha,12alpha-Trihydroxy-5beta-cholanate = NADH + H+ + 3alpha,12alpha-Dihydroxy-7-oxo-5beta-cholanate
- ModelSEED: NAD + Cholate = NADH + H+ + 3alpha,12alpha-Dihydroxy-7-oxo-5beta-cholanate
- VMH: Nicotinamide adenine dinucleotide + Cholate => h + Nicotinamide adenine dinucleotide - reduced + 3alpha,12alpha-Dihydroxy-7-oxo-5beta-cholanate

Names: 7-?-hydroxysteroid dehydrogenase; 3alpha,7alpha,12alpha-trihydroxy-5beta-cholanate:NAD+ 7-oxidoreductase; 3alpha,7alpha,12alpha-Trihydroxy-5beta-cholanate:NAD+ 7-oxidoreductase; 3alpha,7alpha,12alpha-Trihydroxy-5beta-cholanate:NAD+; 7-oxidoreductase; 7alpha-HSDH; 7alpha-hydroxy steroid dehydrogenase; 7alpha-hydroxysteroid dehydrogenase; 7alpha-hydroxysteroid:NAD+ 7-oxidoreductase; R02792; 3alpha-hydroxysteroid 3-dehydrogenase (Si-specific)
EC numbers: 1.1.1.159 (7alpha-hydroxysteroid dehydrogenase); 1.1.1.50 (3alpha-hydroxysteroid 3-dehydrogenase (Si-specific))
Source identifiers: BiGG CHOLID, KEGG R02792, MetaCyc 7-ALPHA-HYDROXYSTEROID-DEH-RXN, Rhea 19409, SABIO-RK 2666, ModelSEED rxn02012, VMH 7AHSDH
MetaNetX MNXR147830
